# TPP - Comamonadaceae

Organism: Comamonadaceae
Source: RegPrecise 3
Regulator type: RNA regulatory element
Genomes: Acidovorax sp. JS42 (5 genes); Polaromonas sp. JS666 (3 genes); Rhodoferax ferrireducens DSM 15236 (12 genes); Polaromonas naphthalenivorans CJ2 (1 genes); Verminephrobacter eiseniae EF01-2 (1 genes); Leptothrix cholodnii SP-6 (6 genes); Acidovorax avenae subsp. citrulli AAC00-1 (11 genes); Delftia acidovorans SPH-1 (11 genes); Comamonas testosteroni KF-1 (8 genes); Methylibium petroleiphilum PM1 (6 genes); Variovorax paradoxus S110 (2 genes)

Regulated gene orthologs, most conserved first:
- thiC (Thiamin biosynthesis protein ThiC): 11 of 11 genomes (Ajs_3661, Bpro_0037, Rfer_1708, Pnap_0019, Veis_1523, Lcho_2430, Aave_0829, Daci_2313, CtesDRAFT_0498, Mpe_A1610, Vapar_4728)
- thiO (Glycine oxidase ThiO (EC 1.4.3.19)): 7 of 11 genomes (Ajs_1786, Bpro_0038, Rfer_2464, Lcho_2431, Aave_3068, Daci_3293, Mpe_A1609)
- thiS (Sulfur carrier protein ThiS): 6 of 11 genomes (Ajs_1785, Rfer_2465, Lcho_2432, Aave_3069, Daci_3292, Mpe_A1608)
- thiG (Thiazole biosynthesis protein ThiG): 6 of 11 genomes (Ajs_1784, Rfer_2466, Lcho_2433, Aave_3070, Daci_3291, Mpe_A1607)
- cytX (Predicted hydroxymethylpyrimidine transporter CytX): 5 of 11 genomes (Bpro_2332, Rfer_2463, Lcho_2203, CtesDRAFT_0940, Vapar_2400)
- thiE (Thiamin-phosphate pyrophosphorylase (EC 2.5.1.3)): 4 of 11 genomes (Ajs_1783, Rfer_2467, Aave_3071, Daci_3290)
- PF04443 (Acyl-protein synthetase, LuxE): 3 of 11 genomes (Aave_4517, Daci_4530, CtesDRAFT_2085)
- PF05893 (putative acyl-CoA reductase): 3 of 11 genomes (Aave_4516, Daci_4529, CtesDRAFT_2084)
- thiZ (Hydroxymethylpyrimidine ABC transporter, ATPase component): 3 of 11 genomes (Aave_4515, Daci_4528, CtesDRAFT_2083)
- thiX (Hydroxymethylpyrimidine ABC transporter, transmembrane component): 3 of 11 genomes (Aave_4514, Daci_4527, CtesDRAFT_2082)
- thiY (Hydroxymethylpyrimidine ABC transporter, substrate-binding component): 3 of 11 genomes (Aave_4513, Daci_4526, CtesDRAFT_2081)
- oarX (Thiamin-related 3-oxoacyl-[acyl-carrier protein] reductase OarX): 3 of 11 genomes (Aave_4512, Daci_4525, CtesDRAFT_2080)
- thiDE (Phosphomethylpyrimidine kinase (EC 2.7.4.7) / Thiamin-phosphate pyrophosphorylase (EC 2.5.1.3)): 2 of 11 genomes (Lcho_2434, Mpe_A1606)
- thiB (Thiamin ABC transporter, substrate-binding component): 1 of 11 genomes (Rfer_3246)
- thiP (Thiamin ABC transporter, permease protein): 1 of 11 genomes (Rfer_3245)
- thiQ (Thiamin ABC transporter, ATP-binding protein): 1 of 11 genomes (Rfer_3244)
- thiM (Hydroxyethylthiazole kinase (EC 2.7.1.50)): 1 of 11 genomes (Rfer_2472)
- thiD (Phosphomethylpyrimidine kinase (EC 2.7.4.7)): 1 of 11 genomes (Rfer_2470)
- omp_thi (Predicted thiamin-specific outer membrane transporter, TonB-dependent): 1 of 11 genomes (Mpe_A1495)

Biological process: Thiamine biosynthesis
Effector: Thiamine pyrophosphate
Regulator family: RF00059
